Target: SEMA3F
Organism: Homo sapiens
Identifier: Q13275
Protein name: Semaphorin-3F

Regulation collected from pathway and interaction resources:
1. Signalling regulators without a cited paper, each inhibits SEMA3F: ZEB1 [Wang]
2. FOXO1 (Forkhead box protein O1) represses transcription of SEMA3F [TFactS; PMID 16100571]
3. FOXO3 (Forkhead box protein O3) represses transcription of SEMA3F [TFactS; PMID 16100571]
4. ZEB1 (Zinc finger E-box-binding homeobox 1) represses transcription of SEMA3F [ExTRI, GEREDB, NTNU.Curated; PMID 19177200]
5. Binding partners, no direction known: SLC35G2 [HPRD, SPIKE; PMID 16169070, 17145710]; UBA1 [HPRD, SPIKE; PMID 16169070, 16713569]

Intercellular roles and location: extracellular, ligand, secreted